Proline Metabolism in an unnamed organism
Subsystem of Thomas2014 - The effect of aspirin resistance on platelet metabolism (constraint-based modelling) (BioModels MODEL1401290000), a genome-scale metabolic model of an unnamed organism. It holds 6 reactions and 4 genes.

1. L-glutamate 5-semialdehyde dehydratase, reversible, mitochondrial (G5SADrm)
   L-Glutamate 5-semialdehyde mitochondria ⇌ H+ mitochondria + H2O mitochondria + 1-Pyrroline-5-carboxylate mitochondria  (mitochondrion)

2. pyrroline-5-carboxylate reductase (m) (P5CRm), EC 1.5.1.2
   Nicotinamide adenine dinucleotide phosphate - reduced mitochondria + 2 H+ mitochondria + 1-Pyrroline-5-carboxylate mitochondria → L-Proline mitochondria + Nicotinamide adenine dinucleotide phosphate mitochondria  (mitochondrion)
   Genes: 5831

3. Proline dehydrogenase (m) (PROD2m), EC 1.5.-.-, 1.5.99.8
   L-Proline mitochondria + Flavin adenine dinucleotide oxidized mitochondria → 1-Pyrroline-5-carboxylate mitochondria + H+ mitochondria + Flavin adenine dinucleotide reduced mitochondria  (mitochondrion)
   Genes: 5625

4. pyrroline-5-carboxylate reductase (m) (P5CRxm), EC 1.5.1.2, 1.5.99.8
   2 H+ mitochondria + 1-Pyrroline-5-carboxylate mitochondria + Nicotinamide adenine dinucleotide - reduced mitochondria → L-Proline mitochondria + Nicotinamide adenine dinucleotide mitochondria  (mitochondrion)
   Genes: 5831

5. Nitric Oxide Synthase (intermediate forming) (NOS1), EC 1.14.13.39
   O2 cytosol + H+ cytosol + L-Arginine cytosol + Nicotinamide adenine dinucleotide phosphate - reduced cytosol → Nicotinamide adenine dinucleotide phosphate cytosol + N-(omega)-Hydroxyarginine cytosol + H2O cytosol  (cytosol)
   Genes: 4843 or 4846

6. Nitric Oxide Synthase (NO forming) (NOS2), EC 1.14.13.39
   2 N-(omega)-Hydroxyarginine cytosol + Nicotinamide adenine dinucleotide phosphate - reduced cytosol + 2 O2 cytosol → 2 L-Citrulline cytosol + 2 Nitric oxide cytosol + H+ cytosol + Nicotinamide adenine dinucleotide phosphate cytosol + 2 H2O cytosol  (cytosol)
   Genes: 4843 or 4846